Wwp1 (MGI:MGI:1861728)
GO-CAM causal activity model. Organism: Mus musculus.

Annotated activities:
- Wwp1 acts causally upstream of or within protein ubiquitination [author statement supported by traceable reference: PMID 10903445]
- Wwp1 has protein binding; input Wbp1l [physical interaction: PMID 31845480]
- Wwp1 has ubiquitin protein ligase activity; input Erbb4 [direct assay: PMID 19561640]
- Wwp1 has ubiquitin-protein transferase activity [author statement supported by traceable reference: PMID 10903445]